Class: enzyme

Ligands:
SAFit1 (inhibitor, selective; pKi 8.4; human; PMID 25436518)
SAFit2 (inhibitor, selective; pKi 8.2; human; PMID 25436518)
SLF (inhibitor; pIC50 5.2; human; PMID 22455398)
compound 19b [PMID: 37058391] (inhibitor, inhibition; pKi 7.7; human; PMID 37058391)

Target: FKBP prolyl isomerase 5
Family: Peptidyl-prolyl cis/trans isomerases
Genes: human FKBP5; mouse Fkbp5; rat Fkbp5